Organism: Homo sapiens
Source: OmniPath curated transcription factor targets

Targets, with the resources that list them (240):
- IGFLR1: ENCODE-distal
- SPN: ENCODE-distal
- GRHL3: ENCODE-distal
- GNA15: ENCODE-distal
- CEACAM5: ENCODE-distal
- LAMA3: ENCODE-distal
- SERPINB7: ENCODE-distal
- KRT15: ENCODE-distal
- NEK6: ENCODE-distal
- HLA-DMB (major histocompatibility complex, class II, DM beta): ENCODE-distal
- TANC2: ENCODE-distal
- CYB561: ENCODE-distal
- ASPSCR1 (ASPSCR1 tether for SLC2A4, UBX domain containing): ENCODE-distal
- FMN1: ENCODE-distal
- PRNP: ENCODE-distal
- HMSD: ENCODE-distal
- KLC3: ENCODE-distal
- AOC3: ENCODE-distal
- CRYZL1: ENCODE-distal
- KRT17: ENCODE-distal
- SP140 (SP140 nuclear body protein): ENCODE-distal
- SLC2A5: ENCODE-distal
- CYP1B1: ENCODE-distal
- RUBCNL: ENCODE-distal
- AFTPH (aftiphilin): ENCODE-distal
- EPS15L1: ENCODE-distal
- CD70: ENCODE-distal
- DLK1 (delta like non-canonical Notch ligand 1): ENCODE-distal
- WWOX: ENCODE-distal
- FANCA: ENCODE-distal
- HLA-DQA2 (major histocompatibility complex, class II, DQ alpha 2): ENCODE-distal
- P2RY2 (purinergic receptor P2Y2): ENCODE-distal
- DSC2: ENCODE-distal
- HLA-DRB1: ENCODE-distal
- G6PC1 (glucose-6-phosphatase catalytic subunit 1): ENCODE-distal
- IQCE: ENCODE-distal
- GPR55: ENCODE-distal
- P2RY11: ENCODE-distal
- IGFL3: ENCODE-distal
- TFF1: ENCODE-distal
- TM4SF5: ENCODE-distal
- LIPG: ENCODE-distal
- ST14: ENCODE-distal
- POU2F2: ENCODE-distal
- HAMP: ENCODE-distal
- DARS1: ENCODE-distal
- SORL1: ENCODE-distal
- AMZ1: ENCODE-distal
- MYO1B: ENCODE-distal
- PRODH2: ENCODE-distal
- LRPPRC: ENCODE-distal
- KLK5: ENCODE-distal
- CNFN: ENCODE-distal
- KRT14: ENCODE-distal
- HLA-DMA: ENCODE-distal
- ST3GAL1: ENCODE-distal
- KRT16: ENCODE-distal
- GPR132: ENCODE-distal
- UPK1B: ENCODE-distal
- KDM5B (lysine demethylase 5B): ENCODE-distal
- CEACAM21: ENCODE-distal
- WDR54: ENCODE-distal
- HVCN1: ENCODE-distal
- ERBB3 (erb-b2 receptor tyrosine kinase 3): ENCODE-distal
- PSTPIP1: ENCODE-distal
- GSDMA: ENCODE-distal
- OPTN: ENCODE-distal
- CEACAM6: ENCODE-distal
- CYB561A3: ENCODE-distal
- CAPG: ENCODE-distal
- RDX: ENCODE-distal
- SULT1A4: ENCODE-distal
- IFI27: ENCODE-distal
- OFD1: ENCODE-distal
- PYGL: ENCODE-distal
- IRAG2: ENCODE-distal
- ADIRF: ENCODE-distal
- SERPINB13: ENCODE-distal
- GATA3: ENCODE-distal
- P2RY8: ENCODE-distal
- DENND1C: ENCODE-distal
- TNRC6B: ENCODE-distal
- NOTUM: ENCODE-distal
- DPEP1: ENCODE-distal
- CALML5: ENCODE-distal
- ETFB: ENCODE-distal
- FABP3: ENCODE-distal
- DMKN: ENCODE-distal
- C16orf54: ENCODE-distal
- TEX15: ENCODE-distal
- SDR42E1: ENCODE-distal
- CCNK: ENCODE-distal
- LSR: ENCODE-distal
- IL12RB1: ENCODE-distal
- CLNK: ENCODE-distal
- EIF4A2 (eukaryotic translation initiation factor 4A2): ENCODE-distal
- NKG7: ENCODE-distal
- KLK11: ENCODE-distal
- JUP: ENCODE-distal
- CRYBG1 (crystallin beta-gamma domain containing 1): ENCODE-distal
- KRTDAP: ENCODE-distal
- DSC1: ENCODE-distal
- DSG3: ENCODE-distal
- CDKL1: ENCODE-distal
- HYCC1: ENCODE-distal
- CXCL16: ENCODE-distal
- SERPINB2: ENCODE-distal
- THY1: ENCODE-distal
- ALDH4A1: ENCODE-distal
- AFP: ENCODE-distal
- ITGAL: ENCODE-distal
- MS4A1: ENCODE-distal
- CALCR: ENCODE-distal
- PSMB9 (proteasome 20S subunit beta 9): ENCODE-distal
- CD7: ENCODE-distal
- STARD13: ENCODE-distal
- APLP2: ENCODE-distal
- IL4I1: ENCODE-distal
- FXYD3: ENCODE-distal
- ITIH2: ENCODE-distal
- GSC: ENCODE-distal
- BRCA1: ENCODE-distal
- EBI3: ENCODE-distal
- XG (Xg glycoprotein (Xg blood group)): ENCODE-distal
- P2RY10: ENCODE-distal
- HLA-DQB1: ENCODE-distal
- FAHD2B: ENCODE-distal
- SRCAP: ENCODE-distal
- CAPS: ENCODE-distal
- SBSN: ENCODE-distal
- KRT19: ENCODE-distal
- CD79A: ENCODE-distal
- NAPSA: ENCODE-distal
- HSH2D: ENCODE-distal
- SLC16A14 (solute carrier family 16 member 14): ENCODE-distal
- GPR183: ENCODE-distal
- CD79B: ENCODE-distal
- MAD1L1: ENCODE-distal
- ETV4 (ETS variant transcription factor 4): ENCODE-distal
- CD37: ENCODE-distal
- CIITA (class II major histocompatibility complex transactivator): ENCODE-distal
- KRT13: ENCODE-distal
- PALLD: ENCODE-distal
- SLC35D4: ENCODE-distal
- ZC3H7A: ENCODE-distal
- CEACAM1: ENCODE-distal
- IRF2: ENCODE-distal
- UBAC1: ENCODE-distal
- HCST: ENCODE-distal
- EDN1: ENCODE-distal
- ZNF365: ENCODE-distal
- IL1RN: ENCODE-distal
- TMEM119: ENCODE-distal
- LYPD5 (LY6/PLAUR domain containing 5): ENCODE-distal
- KLF1: ENCODE-distal
- APP: ENCODE-distal
- BCAS1: ENCODE-distal
- KLK6: ENCODE-distal
- MMRN2: ENCODE-distal
- ZBTB32: ENCODE-distal
- RIPOR3: ENCODE-distal
- VIM: ENCODE-distal
- FXYD1: ENCODE-distal
- USP20: ENCODE-distal
- CALML3 (calmodulin like 3): ENCODE-distal
- FUT3: ENCODE-distal
- KLK8: ENCODE-distal
- SPIB (Spi-B transcription factor): ENCODE-distal
- LGALS7B: ENCODE-distal
- DSG1: ENCODE-distal
- MYEOV: ENCODE-distal
- ST6GALNAC2: ENCODE-distal
- MLPH: ENCODE-distal
- ITGB4: ENCODE-distal
- RUNX3: ENCODE-distal
- GPR18: ENCODE-distal
- SLC45A2: ENCODE-distal
- PERP: ENCODE-distal
- LRG1: ENCODE-distal
- MYL2 (myosin light chain 2): ENCODE-distal
- TSPAN14: ENCODE-distal
- KLK7: ENCODE-distal
- KPNB1: ENCODE-distal
- PROM2: ENCODE-distal
- LCP1 (lymphocyte cytosolic protein 1): ENCODE-distal
- KLK9: ENCODE-distal
- TNFRSF17: ENCODE-distal
- GLTPD2 (glycolipid transfer protein domain containing 2): ENCODE-distal
- FERMT1: ENCODE-distal
- KLK10: ENCODE-distal
- DLK2 (delta like non-canonical Notch ligand 2): ENCODE-distal
- TNS4: ENCODE-distal
- EZH2: ENCODE-distal
- ALB: ENCODE-distal
- TFPI2: ENCODE-distal
- HLA-DPA1: ENCODE-distal
- HLA-DPB1 (major histocompatibility complex, class II, DP beta 1): ENCODE-distal
- KRT31: ENCODE-distal
- HLA-DQA1: ENCODE-distal
- LAMC2 (laminin subunit gamma 2): ENCODE-distal
- HPN: ENCODE-distal
- NIBAN3: ENCODE-distal
- ICAM3: ENCODE-distal
- GPR87: ENCODE-distal
- MYH14: ENCODE-distal
- FGFR3: ENCODE-distal
- IGFL1: ENCODE-distal
- RSPH1: ENCODE-distal
- ADTRP: ENCODE-distal
- LY86: ENCODE-distal
- CLTC: ENCODE-distal
- PLCG2: ENCODE-distal
- SERPINB10: ENCODE-distal
- SERPINB3 (serpin family B member 3): ENCODE-distal
- ELOVL2: ENCODE-distal
- SERPINB5: ENCODE-distal
- ZCCHC7: ENCODE-distal
- NUCLEOLIN: ENCODE-distal
- IRF4: ENCODE-distal
- RPL7: ENCODE-distal
- CASP14: ENCODE-distal
- GFI1 (growth factor independent 1 transcriptional repressor): ENCODE-distal
- EVL: ENCODE-distal
- SLC39A5: ENCODE-distal
- CHD6: ENCODE-distal
- C1orf116: ENCODE-distal
- HLA-DRA: ENCODE-distal
- DMRT2: ENCODE-distal
- RASAL3 (RAS protein activator like 3): ENCODE-distal
- NPIPA1: ENCODE-distal
- AURKB: ENCODE-distal
- CLEC17A: ENCODE-distal
- DEGS2: ENCODE-distal
- ITGAX: ENCODE-distal
- TLR7: ENCODE-distal
- IL23R: ENCODE-distal
- CD22: ENCODE-distal
- SULT2A1 (sulfotransferase family 2A member 1): ENCODE-distal
- CORO1A: ENCODE-distal
- FCER2: ENCODE-distal

Transcription factor: CHD2 (chromodomain helicase DNA binding protein 2)
